Organism: Rickettsia peacockii (strain Rustic)

Sub-pathway: L-seryl-tRNA(Sec) from L-serine and tRNA(Sec)
Step 1 of 1: Serine--tRNA ligase, gene serS (RPR_04825), UniProt C4K208, EC 6.1.1.11
  tRNA(Ser) + L-serine + ATP = L-seryl-tRNA(Ser) + AMP + diphosphate + H(+) [RHEA:12292]
  tRNA(Sec) + L-serine + ATP = L-seryl-tRNA(Sec) + AMP + diphosphate + H(+) [RHEA:42580]
  Location: Cytoplasm
  Function: Catalyzes the attachment of serine to tRNA(Ser). Is also able to aminoacylate tRNA(Sec) with serine, to form the misacylated tRNA L-seryl-tRNA(Sec), which will be further converted into selenocysteinyl-tRNA(Sec).
  Evidence for the pathway: by sequence model

Pathway: selenocysteinyl-tRNA(Sec) biosynthesis (aminoacyl-trna biosynthesis) in Rickettsia peacockii (strain Rustic).
